Ortholog: aromatase
KEGG ortholog K07434
Symbol: CYP19A
EC: 1.14.14.14

Reactions catalysed
Androstenedione + [Reduced NADPH---hemoprotein reductase] + Oxygen <=> 19-Hydroxyandrost-4-ene-3,17-dione + [Oxidized NADPH---hemoprotein reductase] + H2O (R01840)
19-Oxoandrost-4-ene-3,17-dione + Oxygen + [Reduced NADPH---hemoprotein reductase] <=> Estrone + Formate + [Oxidized NADPH---hemoprotein reductase] + H2O (R02351)
Testosterone + [Reduced NADPH---hemoprotein reductase] + Oxygen <=> 19-Hydroxytestosterone + [Oxidized NADPH---hemoprotein reductase] + H2O (R02501)
19-Oxotestosterone + Oxygen + [Reduced NADPH---hemoprotein reductase] <=> Estradiol-17beta + Formate + [Oxidized NADPH---hemoprotein reductase] + H2O (R03087)
19-Hydroxyandrost-4-ene-3,17-dione + [Reduced NADPH---hemoprotein reductase] + Oxygen <=> 19-Oxoandrost-4-ene-3,17-dione + [Oxidized NADPH---hemoprotein reductase] + 2 H2O (R04759)
19-Hydroxytestosterone + [Reduced NADPH---hemoprotein reductase] + Oxygen <=> 19-Oxotestosterone + [Oxidized NADPH---hemoprotein reductase] + 2 H2O (R04761)

Pathways
Steroid hormone biosynthesis (map00140)
Metabolic pathways (map01100)
map04900 (map04900)
Ovarian steroidogenesis (map04913)

Modules
C19/C18-Steroid hormone biosynthesis, pregnenolone => androstenedione => estrone (M00110)

Diseases
Aromatase excess syndrome (H00794)
Aromatase deficiency (H02020)

Functional classification
KEGG Orthology (KO) > Brite Hierarchies > Protein families: metabolism > Cytochrome P450
Enzymes > 1. Oxidoreductases > 1.14  Acting on paired donors, with incorporation or reduction of molecular oxygen > 1.14.14  With reduced flavin or flavoprotein as one donor, and incorporation of one atom of oxygen into the other donor > 1.14.14.14  aromatase
Cytochrome P450 > Cytochrome P450, animal type > CYP19 family

Genes in model organisms
Homo sapiens (human): CYP19A1
Mus musculus (house mouse): Cyp19a1
Rattus norvegicus (rat): Cyp19a1
Danio rerio (zebrafish): cyp19a1a, cyp19a1b

References
Harada N. Cloning of a complete cDNA encoding human aromatase: immunochemical identification and sequence analysis. Biochem Biophys Res Commun 156:725-32 (1988) PMID:2973313 [CYP19A1]
